DTMP biosynthesis via salvage pathway in Escherichia coli O8 (strain IAI1)

Class: Pyrimidine metabolism

Sub-pathway: dTMP from thymine
Step 1 of 2: Thymidine phosphorylase, gene deoA (ECIAI1_4605), UniProt B7LXU4, EC 2.4.2.4
  thymidine + phosphate = 2-deoxy-alpha-D-ribose 1-phosphate + thymine [RHEA:16037]
  Function: The enzymes which catalyze the reversible phosphorolysis of pyrimidine nucleosides are involved in the degradation of these compounds and in their utilization as carbon and energy sources, or in the rescue of pyrimidine bases for nucleotide synthesis.
  Evidence for the pathway: by sequence model
